Organism: Human cytomegalovirus
Source: miRTarBase
Content: experimentally tested microRNA to target interactions; genes are those of the organism named

Repressed targets with strong evidence (1):
- US29 (membrane protein US29): Luciferase reporter assay, qRT-PCR, Western blot; PMID 24533100

microRNA: hcmv-miR-US33-5p
